Type: protein
Organism: Homo sapiens

Targets:
1. [this protein] up-regulates the activity of CBX1 by binding. PMID 14651845
2. [this protein] up-regulates the activity of ZMYND11 by binding. PMID 14651845
3. [this protein] down-regulates the activity of BRCA2 by binding. PMID 14651845

Regulator: EMSY
Identifier: Q7Z589
Protein name: BRCA2-interacting transcriptional repressor EMSY